Pathway: Caffeine metabolism
KEGG reference pathway map00232
Class: Metabolism > Biosynthesis of other secondary metabolites

[Caffeine degradation, caffeine => xanthine (module M00915)]
(1) Caffeine => 1,7-Dimethylxanthine. Reaction R07954: Caffeine + NADH + H+ + Oxygen <=> 1,7-Dimethylxanthine + NAD+ + Formaldehyde + H2O [EC 1.14.13.179]. Catalysed by methylxanthine N3-demethylase (ndmB, K21723). Alternatively: Reaction R07939: Caffeine + NADPH + Oxygen + H+ <=> 1,7-Dimethylxanthine + NADP+ + Formaldehyde + H2O [EC 1.14.13.179, 1.14.14.1]. Catalysed by cytochrome P450 family 1 subfamily A2 (CYP1A2, K07409); methylxanthine N3-demethylase (ndmB, K21723). Genes: human CYP1A2.
(2) 1,7-Dimethylxanthine => 7-Methylxanthine. Reaction R07957: 1,7-Dimethylxanthine + NADH + H+ + Oxygen <=> 7-Methylxanthine + NAD+ + Formaldehyde + H2O [EC 1.14.13.178]. Catalysed by methylxanthine N1-demethylase (ndmA, K21722). Alternatively: Reaction R07958: 1,7-Dimethylxanthine + NADPH + H+ + Oxygen <=> 7-Methylxanthine + NADP+ + Formaldehyde + H2O [EC 1.14.13.178]. Catalysed by methylxanthine N1-demethylase (ndmA, K21722).
(3) From the substrate of step 1: Caffeine => Theobromine. Reaction R07955: Caffeine + NADH + H+ + Oxygen <=> Theobromine + NAD+ + Formaldehyde + H2O [EC 1.14.13.178]. Catalysed by methylxanthine N1-demethylase (ndmA, K21722). Alternatively: Reaction R07956: Caffeine + NADPH + H+ + Oxygen <=> Theobromine + NADP+ + Formaldehyde + H2O [EC 1.14.13.178]. Catalysed by methylxanthine N1-demethylase (ndmA, K21722).
(4) Theobromine => 7-Methylxanthine. Reaction R07961: Theobromine + NADH + H+ + Oxygen <=> 7-Methylxanthine + NAD+ + Formaldehyde + H2O [EC 1.14.13.179]. Catalysed by methylxanthine N3-demethylase (ndmB, K21723). Alternatively: Reaction R07962: Theobromine + NADPH + H+ + Oxygen <=> 7-Methylxanthine + NADP+ + Formaldehyde + H2O [EC 1.14.13.179]. Catalysed by methylxanthine N3-demethylase (ndmB, K21723).
(5) 7-Methylxanthine => Xanthine. Reaction R07965: 7-Methylxanthine + NADH + H+ + Oxygen <=> Xanthine + NAD+ + Formaldehyde + H2O [EC 1.14.13.128]. Catalysed by 7-methylxanthine demethylase (ndmC, K21724). Alternatively: Reaction R07966: 7-Methylxanthine + NADPH + H+ + Oxygen <=> Xanthine + NADP+ + Formaldehyde + H2O [EC 1.14.13.128]. Catalysed by 7-methylxanthine demethylase (ndmC, K21724).

[Further reactions]
* Caffeine => Theophylline. Reaction R07971: Caffeine + NADH + H+ + Oxygen <=> Theophylline + NAD+ + Formaldehyde + H2O [EC 1.13.12.-].
* Theophylline => 3-Methylxanthine. Reaction R07973: Theophylline + NADH + H+ + Oxygen <=> 3-Methylxanthine + NAD+ + Formaldehyde + H2O [EC 1.14.13.178]. Catalysed by methylxanthine N1-demethylase (ndmA, K21722).
* 3-Methylxanthine => Xanthine. Reaction R07967: 3-Methylxanthine + NADH + H+ + Oxygen <=> Xanthine + NAD+ + Formaldehyde + H2O [EC 1.14.13.179]. Catalysed by methylxanthine N3-demethylase (ndmB, K21723).
* 3-Methylxanthine => Xanthine. Reaction R07968: 3-Methylxanthine + NADPH + H+ + Oxygen <=> Xanthine + NADP+ + Formaldehyde + H2O [EC 1.14.13.179]. Catalysed by methylxanthine N3-demethylase (ndmB, K21723).
* Theophylline => 3-Methylxanthine. Reaction R07974: Theophylline + NADPH + H+ + Oxygen <=> 3-Methylxanthine + NADP+ + Formaldehyde + H2O [EC 1.14.13.178]. Catalysed by methylxanthine N1-demethylase (ndmA, K21722).
* Theophylline => 1-Methylxanthine. Reaction R07975: Theophylline + NADH + H+ + Oxygen <=> 1-Methylxanthine + NAD+ + Formaldehyde + H2O [EC 1.14.13.179]. Catalysed by methylxanthine N3-demethylase (ndmB, K21723).
* 1-Methylxanthine => 1-Methyluric acid. Reaction R07942: 1-Methylxanthine + H2O + Oxygen <=> 1-Methyluric acid + Hydrogen peroxide [EC 1.17.3.2]. Catalysed by xanthine dehydrogenase/oxidase (XDH, K00106). Genes: human XDH; Arabidopsis XDH1, XDH2.
* 1-Methylxanthine => Xanthine. Reaction R07969: 1-Methylxanthine + NADH + H+ + Oxygen <=> Xanthine + NAD+ + Formaldehyde + H2O [EC 1.14.13.178]. Catalysed by methylxanthine N1-demethylase (ndmA, K21722).
* 1-Methylxanthine => Xanthine. Reaction R07970: 1-Methylxanthine + NADPH + H+ + Oxygen <=> Xanthine + NADP+ + Formaldehyde + H2O [EC 1.14.13.178]. Catalysed by methylxanthine N1-demethylase (ndmA, K21722).
* Theophylline => 1-Methylxanthine. Reaction R07976: Theophylline + NADPH + H+ + Oxygen <=> 1-Methylxanthine + NADP+ + Formaldehyde + H2O [EC 1.14.13.179]. Catalysed by methylxanthine N3-demethylase (ndmB, K21723).
* Caffeine => Theophylline. Reaction R07972: Caffeine + NADPH + H+ + Oxygen <=> Theophylline + NADP+ + Formaldehyde + H2O [EC 1.13.12.-].
* Caffeine => 1,3,7-Trimethyluric acid. Reaction R07980: Caffeine + Ubiquinone + H2O <=> 1,3,7-Trimethyluric acid + Ubiquinol [EC 1.17.5.2]. Catalysed by caffeine dehydrogenase subunit alpha (cdhA, K21673); caffeine dehydrogenase subunit beta (cdhB, K21674); caffeine dehydrogenase subunit gamma (cdhC, K21675).
* 1,3,7-Trimethyluric acid => 3,6,8-Trimethylallantoin. Reaction R07981: 1,3,7-Trimethyluric acid + Oxygen + 2 H2O <=> 3,6,8-Trimethylallantoin + CO2 + Hydrogen peroxide [EC 1.7.3.3]. Catalysed by urate oxidase (uaZ, K00365); urate oxidase / 2-oxo-4-hydroxy-4-carboxy-5-ureidoimidazoline decarboxylase (pucL, K16838). Genes: Arabidopsis AT2G26230.
* 3,6,8-Trimethylallantoin => N,N'-Dimethylurea. Reaction R07982: 3,6,8-Trimethylallantoin + 2 H2O <=> N,N'-Dimethylurea + N-Methylurea + Glyoxylate.
* 1,3,7-Trimethyluric acid => 1,3,7-Trimethyl-5-hydroxyisourate. Reaction R11153: 1,3,7-Trimethyluric acid + NADH + H+ + Oxygen <=> 1,3,7-Trimethyl-5-hydroxyisourate + NAD+ + H2O [EC 1.14.13.212]. Catalysed by 1,3,7-trimethyluric acid 5-monooxygenase (tmuM, K00492).
* 1,7-Dimethylxanthine => Caffeine. Reaction R07921: S-Adenosyl-L-methionine + 1,7-Dimethylxanthine <=> S-Adenosyl-L-homocysteine + Caffeine [EC 2.1.1.160]. Enzyme: caffeine synthase.
* Reaction R07940: 1,7-Dimethylxanthine <=> 5-Acetylamino-6-formylamino-3-methyluracil [EC 2.3.1.5]. Catalysed by arylamine N-acetyltransferase (nat, K00622). Genes: human NAT2, NAT1.
* Reaction R07941: 5-Acetylamino-6-formylamino-3-methyluracil <=> 5-Acetylamino-6-amino-3-methyluracil. Non-enzymatic.
* Reaction R07943: 1,7-Dimethylxanthine <=> 1-Methylxanthine [EC 1.14.14.1]. Catalysed by cytochrome P450 family 1 subfamily A2 (CYP1A2, K07409). Genes: human CYP1A2.
* Reaction R07945: 1,7-Dimethylxanthine <=> 1,7-Dimethyluric acid [EC 1.14.14.1, 1.14.14.-]. Catalysed by cytochrome P450 family 1 subfamily A2 (CYP1A2, K07409); cytochrome P450 family 2 subfamily A6 (CYP2A6, K17683). Genes: human CYP1A2, CYP2A6, CYP2A7.
* 1,7-Dimethylxanthine => 1-Methylxanthine. Reaction R07959: 1,7-Dimethylxanthine + NADH + H+ + Oxygen <=> 1-Methylxanthine + NAD+ + Formaldehyde + H2O [EC 1.13.12.-].
* 1,7-Dimethylxanthine => 1-Methylxanthine. Reaction R07960: 1,7-Dimethylxanthine + NADPH + H+ + Oxygen <=> 1-Methylxanthine + NADP+ + Formaldehyde + H2O [EC 1.13.12.-].
* 1,7-Dimethylxanthine => 1,7-Dimethyluric acid. Reaction R07977: 1,7-Dimethylxanthine + Oxygen + H2O <=> 1,7-Dimethyluric acid + Hydrogen peroxide [EC 1.17.3.2]. Catalysed by xanthine dehydrogenase/oxidase (XDH, K00106). Genes: human XDH; Arabidopsis XDH1, XDH2.
* 7-Methylxanthine => Theobromine. Reaction R07919: S-Adenosyl-L-methionine + 7-Methylxanthine <=> S-Adenosyl-L-homocysteine + Theobromine [EC 2.1.1.159, 2.1.1.160]. Catalysed by theobromine synthase (MXMT, K12730); caffeine synthase (DXMT, K12731).
* Theobromine => Caffeine. Reaction R07920: S-Adenosyl-L-methionine + Theobromine <=> S-Adenosyl-L-homocysteine + Caffeine [EC 2.1.1.160]. Catalysed by caffeine synthase (DXMT, K12731).
* Theobromine => 3-Methylxanthine. Reaction R07963: Theobromine + NADH + H+ + Oxygen <=> 3-Methylxanthine + NAD+ + Formaldehyde + H2O [EC 1.13.12.-].
* Theobromine => 3-Methylxanthine. Reaction R07964: Theobromine + NADPH + H+ + Oxygen <=> 3-Methylxanthine + NADP+ + Formaldehyde + H2O [EC 1.13.12.-].
* Theobromine => 3,7-Dimethyluric acid. Reaction R07978: Theobromine + H2O + Oxygen <=> 3,7-Dimethyluric acid + Hydrogen peroxide [EC 1.17.3.2]. Catalysed by xanthine dehydrogenase/oxidase (XDH, K00106). Genes: human XDH; Arabidopsis XDH1, XDH2.
* 7-Methylxanthine => 1,7-Dimethylxanthine. Reaction R07922: S-Adenosyl-L-methionine + 7-Methylxanthine <=> S-Adenosyl-L-homocysteine + 1,7-Dimethylxanthine.
* 7-Methylxanthine => 7-Methyluric acid. Reaction R07979: 7-Methylxanthine + Oxygen + H2O <=> 7-Methyluric acid + Hydrogen peroxide [EC 1.17.3.2]. Catalysed by xanthine dehydrogenase/oxidase (XDH, K00106). Genes: human XDH; Arabidopsis XDH1, XDH2.
* Xanthosine => 7-Methylxanthosine. Reaction R07917: S-Adenosyl-L-methionine + Xanthosine <=> S-Adenosyl-L-homocysteine + 7-Methylxanthosine [EC 2.1.1.158]. Catalysed by 7-methylxanthosine synthase (XMT, K12729).
* 7-Methylxanthosine => 7-Methylxanthine. Reaction R07918: 7-Methylxanthosine + H2O <=> 7-Methylxanthine + D-Ribose [EC 3.2.2.25]. Enzyme: N-methyl nucleosidase.

[Other compounds on the map]
* Glyoxylate (C00048)
* N-Methylurea (C16363)

[Modules]
* Caffeine degradation, caffeine => xanthine (M00915)

[Related pathways]
* Purine metabolism (map00230)
* Glyoxylate and dicarboxylate metabolism (map00630)

[Cross-references]
* UMBBD: caf caf2

[References]
* Madyastha KM and Sridhar GR. A novel pathway for the metabolism of caffeine by a mixed culture consortium. Biochem Biophys Res Commun 249:178-81 (1998) PMID:9705852
* Mazzafera P. Catabolism of caffeine in plants and microorganisms. Front Biosci 9:1348-59 (2004) doi:10.2741/1339
* Nyeki A et al. Extractionless method for the simultaneous high-performance liquid chromatographic determination of urinary caffeine metabolites for N-acetyltransferase 2, cytochrome P450 1A2 and xanthine oxidase activity assessment. J Chromatogr B Biomed Sci Appl 755:73-84 (2001) doi:10.1016/S0378-4347(00)00616-2
* Ashihara H and Crozier A. Caffeine: a well known but little mentioned compound in plant science. Trends Plant Sci 6:407-13 (2001) doi:10.1016/S1360-1385(01)02055-6
* Yoneyama N et al. Substrate specificity of N-methyltransferase involved in purine alkaloids synthesis is dependent upon one amino acid residue of the enzyme. Mol Genet Genomics 275:125-35 (2006) doi:10.1007/s00438-005-0070-z
* PubMed ids linked to this entry: 11393735, 11544129, 14977550, 16333668, 9705852
